A drug

Properties
Formula: C10H14N2
Exact mass: 162.1157
Mol weight: 162.23

Efficacy
Smoking cessation adjunct

Pathways of the targets
Neuroactive ligand-receptor interaction (hsa04080)
Cholinergic synapse (hsa04725)
Nicotine addiction (hsa05033)

Metabolism
Enzyme: CYP2A6

Interactions
CYP induction: CYP1A2

Class
Neuropsychiatric agent
DG01715  Drugs for nicotine dependence
Metabolizing enzyme substrate
DG01638  CYP2A6 substrate
Metabolizing enzyme inducer
DG01637  CYP1A2 inducer

Name of this drug: Nicotine (USP)
KEGG drug D03365
Also called: Habitrol (TN)

Classification
Anatomical Therapeutic Chemical (ATC) classification > N NERVOUS SYSTEM > N07 OTHER NERVOUS SYSTEM DRUGS > N07B DRUGS USED IN ADDICTIVE DISORDERS > N07BA Drugs used in nicotine dependence > N07BA01 Nicotine
USP drug classification > Anti-Addiction/Substance Abuse Treatment Agents > Smoking Cessation Agents > Nicotine
Therapeutic category of drugs in Japan > 7  Agents not mainly for therapeutic purpose > 79  Other agents not mainly for therapeutic purpose > 799  Miscellaneous > 7990  Miscellaneous
Classification of Japanese OTC drugs > Stop smoking aid > 77 Stop smoking aid
Risk category of Japanese OTC drugs > First-class OTC drugs > Inorganic and organic chemicals > Nicotine
Risk category of Japanese OTC drugs > Designated second-class OTC drugs > Inorganic and organic chemicals > Nicotine
Risk category of Japanese OTC drugs > Second-class OTC drugs > Inorganic and organic chemicals > Nicotine
Drug groups > Neuropsychiatric agent > DG01715  Drugs for nicotine dependence > DG00994  Nicotine
Drug groups > Metabolizing enzyme substrate > DG01638  CYP2A6 substrate > DG00994  Nicotine
Drug groups > Metabolizing enzyme inducer > DG01637  CYP1A2 inducer > DG00994  Nicotine
Target-based classification of drugs > Ion channels > Ligand-gated ion channels > Acetylcholine (nicotinic) > CHRN
Drug metabolizing enzymes and transporters [br08309.html] > Drug metabolizing enzymes
Rx-to-OTC switch list in the USA [br08315.html]
Rx-to-OTC switch list in Japan [br08314.html]

Comment
Same as: C00745
Therapeutic category: 7990
ATC code: N07BA01
Chemical structure group: DG00994
Product (DG00994): D03365<JP/US>

Cross-references
CAS: 54-11-5
PubChem: 17397514
ChEBI: 17688
PDB-CCD: NCT[PDBj]
LigandBox: D03365
NIKKAJI: J9.266E
